Caption: Many of the sterols abundant in pollen, such as 24‐methylenecholesterol, isofucosterol and β‐sitosterol, are not the end products of these synthesis pathways. Sterol synthesis pathway in plants collated from (Sucrow & Radüchel, 1971; Schaller, 2003; Morikawa et al., 2006; Desmond & Gribaldo, 2009; Villette et al., 2015; Sonawane et al., 2016). All sterols which could be named in this study using reference materials are shown, excluding ergosterol which is not synthesised by plants. Sterols which could only be identified to level two annotation (number of carbons and double bonds) are not shown. Sterols are coloured by section of the synthesis pathway to highlight structural similarities such as carbon count and emphasise branching points in the synthesis pathway
Paper: Pollen sterols are highly diverse but phylogenetically conserved. Ellen C. Baker, et al. New Phytol. 2025 Aug 29;248(2). PMC12445805, F1
Pathway figure: Many of the sterols abundant in pollen, such as 24‐methylenecholesterol, isofucosterol and B‐sitosterol, are not the end products of these synthesis pathways
